# peroxin-1
KEGG ortholog K13338
Symbol: PEX1
EC: 3.6.4.-

## Pathways
* Peroxisome (map04146)
* Peroxisome - yeast (map04149)

## Diseases
* Neonatal adrenoleukodystrophy (H00177)
* Heimler syndrome (H00204)
* Peroxisome biogenesis disorder (H00205)
* Zellweger syndrome (H01342)

## Functional classification
* KEGG Orthology (KO) > Brite Hierarchies > Protein families: genetic information processing > Membrane trafficking
* Membrane trafficking > Autophagy > Pexophagy > Other pexophagy associated proteins

## Genes in model organisms
* Homo sapiens (human): PEX1
* Mus musculus (house mouse): Pex1
* Drosophila melanogaster (fruit fly): Pex1
* Saccharomyces cerevisiae (budding yeast): PEX1
* Arabidopsis thaliana (thale cress): PEX1
* Rattus norvegicus (rat): Pex1
* Danio rerio (zebrafish): pex1
* Oryza sativa japonica (Japanese rice): 4346288

## Cross-references
* COG: COG0464
* TC: 3.A.20.1

## References
* Birschmann I et al. Structural and functional analysis of the interaction of the AAA-peroxins Pex1p and Pex6p. FEBS J 272:47-58 (2005) doi:10.1111/j.1432-1033.2004.04393.x
